A KEGG ortholog group

## Pathways
- Neuroactive ligand signaling (map04082)

## Diseases
- Porokeratosis (H01933)

## Functional classification
- KEGG Orthology (KO) > Brite Hierarchies > Protein families: signaling and cellular processes > Transporters
- Transporters > Solute carrier family (SLC) > SLC17: Vesicular glutamate transporter
- Transporters > Major facilitator superfamily (MFS) > Organic acid transporters > Anion:cation symporter (ACS) family

Name of this ortholog: MFS transporter, ACS family, solute carrier family 17 (sodium-dependent inorganic phosphate cotransporter), member 9
KEGG ortholog K12303
Symbol: SLC17A9

## Genes in model organisms
- Homo sapiens (human): SLC17A9
- Mus musculus (house mouse): Slc17a9
- Drosophila melanogaster (fruit fly): MFS18
- Caenorhabditis elegans (nematode): vnut-1
- Rattus norvegicus (rat): Slc17a9
- Danio rerio (zebrafish): slc17a9b, slc17a9a

## Cross-references
- TC: 2.A.1.14.21

## References
- Sawada K et al. Identification of a vesicular nucleotide transporter. Proc Natl Acad Sci U S A 105:5683-6 (2008) doi:10.1073/pnas.0800141105
